MNXR137142: Aminopeptidase

Reaction: L-proline + glycine = Gly pro L + H2O
Not balanced or not checked.

The same reaction in each source database:
- BiGG AMPEP11 (Aminopeptidase): Glycine + H+ + L-Proline = H2O H2O + Gly pro L C7H12N2O3
- ModelSEED rxn12638 (methionyl aminopeptidase; MEAMP1(gly-pro-L); aminopeptidase; gly-pro-L aminopeptidase): H2O + gly-pro-L = Glycine + L-Proline
